A compound

Properties
Formula: C8H9NO2
Exact mass: 151.0633
Mol weight: 151.16

This compound is N-Methyl-4-aminobenzoate.
KEGG compound C03522

Cross-references
PubChem: 6330
ChEBI: 7308
PDB-CCD: 81P[PDBj]
NIKKAJI: J139.221B
